Reaction: H+ + NADPH + O2 + 3beta-Hydroxyandrost-5-en-17-one <-> H2O + NADP+ + 16alpha-Hydroxydehydroepiandrosterone (SABIO-RK)
Pathways: Steroid hormone biosynthesis
KEGG Reaction: R03408